hsa-miR-155-5p
Type: microRNA
Organism: Homo sapiens
Identifier: URS0000338542_9606

Targets:
hsa-miR-155-5p (microRNA) represses the expression of AGTR1 by post transcriptional regulation. PMID 22525818
hsa-miR-155-5p (microRNA) represses the expression of STAT1 by post transcriptional regulation. PMID 28418858